# Mineral absorption - Homo sapiens (human)
KEGG pathway hsa04978
Organism: Homo sapiens (human) (Eukaryotes > Animals > Mammals > Primates)
Class: Organismal Systems > Digestive system

Minerals are one of the five fundamental groups of nutrients needed to sustain life. Of the minerals, calcium plays innumerable roles in our bodies, serving as a main component of bone as well as an intracellular messenger in muscle contraction/relaxation, neural networks, the immune system, and endocrine/exocrine cells. Iron, copper, and other metals are required for redox reactions (as cofactors) and for oxygen transport and binding (in hemoglobin and myoglobin). Many enzymes require specific metal atoms to complete their catalytic functions. Animal tissues need moderate quantities of some elements (Ca, P, K, Na, Mg, S, and Cl) and trace amounts of others (Mn, Fe, I, Co, Cr, Cu, Zn, and Se). The minerals are absorbed by either passive or active transport systems through the intestinal mucosa, often using specialized transport proteins, such as ferritin for Fe3+ and vitamin D-induced protein for calcium.

Interactions and regulation:
  Calcitriol binds VDR.
  VDR induces expression of SLC34A2/SLC34A3/SLC34A1, TRPV6, S100G, ATP2B1 group (ATP2B1, ATP2B2, ATP2B3, ATP2B4) and SLC8A2/SLC8A1/SLC8A3.
  Calcium cation binds S100G.
  S100G dissociates from Calcium cation.
  Copper binds MT1A group (MT1A, MT1B, MT1E, MT1F, MT1G, MT1H, MT1M, MT1X, MT2A, MT1HL1).
  MT1A group binds Zinc cation.
  SLC40A1 binds HEPHL1/HEPH.
  Fe3+ binds TF.
  Copper binds ATOX1.

Genes:
  SLC34A2 (10568): solute carrier family 34 member 2 [K14683]
  107984936: metallothionein-1E-like [K14739]
  SLC46A1 (113235): solute carrier family 46 member 1 [K14613]
  SLC26A9 (115019): solute carrier family 26 member 9 [K14706]
  CLCN2 (1181): chloride voltage-gated channel 2 [K05011]
  SLC31A1 (1317): solute carrier family 31 member 1 [K14686]
  TRPM6 (140803): transient receptor potential cation channel subfamily M member 6 [K04981; EC 2.7.11.1]
  SLC34A3 (142680): solute carrier family 34 member 3 [K14683]
  SLC26A3 (1811): solute carrier family 26 member 3 [K14078]
  ATP1B4 (23439): ATPase Na+/K+ transporting family member beta 4 [K01540]
  FTH1 (2495): ferritin heavy chain 1 [K00522; EC 1.16.3.1]
  FTL (2512): ferritin light chain [K13625]
  STEAP2 (261729): STEAP2 metalloreductase [K14738; EC 1.16.1.-]
  STEAP1 (26872): STEAP family member 1 [K14737; EC 1.16.1.-]
  SLC40A1 (30061): solute carrier family 40 member 1 [K14685]
  HMOX1 (3162): heme oxygenase 1 [K00510; EC 1.14.14.18]
  HMOX2 (3163): heme oxygenase 2 [K00510, K21418; EC 1.14.14.18, 1.14.14.18]
  SLC6A19 (340024): solute carrier family 6 member 19 [K05334]
  HEPHL1 (341208): hephaestin like 1 [K14735; EC 1.16.3.1]
  MT1A (4489): metallothionein 1A [K14739]
  MT1B (4490): metallothionein 1B [K14739]
  MT1E (4493): metallothionein 1E [K14739]
  MT1F (4494): metallothionein 1F [K14739]
  MT1G (4495): metallothionein 1G [K14739]
  MT1H (4496): metallothionein 1H [K14739]
  MT1M (4499): metallothionein 1M [K14739]
  MT1X (4501): metallothionein 1X [K14739]
  MT2A (4502): metallothionein 2A [K14739]
  ATOX1 (475): antioxidant 1 copper chaperone [K07213]
  ATP1A1 (476): ATPase Na+/K+ transporting subunit alpha 1 [K01539; EC 7.2.2.13]
  ATP1A2 (477): ATPase Na+/K+ transporting subunit alpha 2 [K01539; EC 7.2.2.13]
  ATP1A3 (478): ATPase Na+/K+ transporting subunit alpha 3 [K01539; EC 7.2.2.13]
  ATP1A4 (480): ATPase Na+/K+ transporting subunit alpha 4 [K01539; EC 7.2.2.13]
  ATP1B1 (481): ATPase Na+/K+ transporting subunit beta 1 [K01540]
  ATP1B2 (482): ATPase Na+/K+ transporting subunit beta 2 [K01540]
  ATP1B3 (483): ATPase Na+/K+ transporting subunit beta 3 [K01540]
  FXYD2 (486): FXYD domain containing ion transport regulator 2 [K01538]
  SLC11A2 (4891): solute carrier family 11 member 2 [K21398]
  ATP2B1 (490): ATPase plasma membrane Ca2+ transporting 1 [K05850; EC 7.2.2.10]
  ATP2B2 (491): ATPase plasma membrane Ca2+ transporting 2 [K05850; EC 7.2.2.10]
  ATP2B3 (492): ATPase plasma membrane Ca2+ transporting 3 [K05850; EC 7.2.2.10]
  ATP2B4 (493): ATPase plasma membrane Ca2+ transporting 4 [K05850; EC 7.2.2.10]
  ATP7A (538): ATPase copper transporting alpha [K17686; EC 7.2.2.8]
  ATP7B (540): ATPase copper transporting beta [K17686; EC 7.2.2.8]
  TRPM7 (54822): transient receptor potential cation channel subfamily M member 7 [K04982; EC 2.7.11.1]
  TRPV6 (55503): transient receptor potential cation channel subfamily V member 6 [K04975]
  SLC39A4 (55630): solute carrier family 39 member 4 [K14710]
  MT1HL1 (645745): metallothionein 1H like 1 [K14739]
  SLC26A6 (65010): solute carrier family 26 member 6 [K14704]
  SLC5A1 (6523): solute carrier family 5 member 1 [K14158]
  SLC8A2 (6543): solute carrier family 8 member A2 [K05849]
  SLC8A1 (6546): solute carrier family 8 member A1 [K05849]
  SLC8A3 (6547): solute carrier family 8 member A3 [K05849]
  SLC9A3 (6550): solute carrier family 9 member A3 [K12040]
  SLC34A1 (6569): solute carrier family 34 member 1 [K14683]
  TF (7018): transferrin [K14736]
  VDR (7421): vitamin D receptor [K08539]
  SLC30A1 (7779): solute carrier family 30 member 1 [K14688]
  S100G (795): S100 calcium binding protein G [K14734]
  CYBRD1 (79901): cytochrome b reductase 1 [K08370; EC 7.2.1.3]
  HEPH (9843): hephaestin [K14735; EC 1.16.3.1]

Compounds on the reference map, across all species:
Orthophosphate; D-Glucose; Heme; Glycine; Zinc cation; L-Alanine; L-Glutamine; L-Serine; Copper; L-Methionine; Calcium cation; L-Tryptophan; L-Phenylalanine; H+; L-Leucine; D-Galactose; L-Proline; L-Asparagine; L-Valine; L-Threonine; Potassium cation; HCO3-; Magnesium cation; L-Isoleucine; Cl-; Sodium cation; Calcitriol; Fe2+; Fe3+

Drugs:
  Calcitriol (JAN/USP/INN); Ergocalciferol (JP19/USP); Cholecalciferol (JP19/USP); Dihydrotachysterol (JAN/USP/INN); Secalciferol (JAN/USAN/INN); Maxacalcitol (JAN/USAN/INN); Calcipotriene (USP); Tacalcitol hydrate (JP19); Alfacalcidol (JAN/INN); Falecalcitriol (JAN/INN); Lubiprostone (JAN/USAN/INN); Eldecalcitol (JAN/INN); Tacalcitol (INN); Calcipotriol hydrate (JAN); Sotagliflozin (USAN/INN); Lifastuzumab (USAN); Lifastuzumab vedotin (USAN/INN); Tenapanor (USAN/INN); Tenapanor hydrochloride (JAN/USAN); Vamifeport (USAN/INN); Vamifeport trihydrochloride (USAN); Repinatrabit (USAN/INN)

Related pathways:
  Porphyrin metabolism; Tight junction; Carbohydrate digestion and absorption; Protein digestion and absorption

References:
  Perez AV et al. Minireview on regulation of intestinal calcium absorption. Emphasis on molecular mechanisms of transcellular pathway. Digestion 77:22-34 (2008) doi:10.1159/000116623
  Khanal RC and Nemere I. Regulation of intestinal calcium transport. Annu Rev Nutr 28:179-96 (2008) doi:10.1146/annurev.nutr.010308.161202
  Hoenderop JG et al. Calcium absorption across epithelia. Physiol Rev 85:373-422 (2005) doi:10.1152/physrev.00003.2004
  Bouillon R et al. Intestinal calcium absorption: Molecular vitamin D mediated mechanisms. J Cell Biochem 88:332-9 (2003) doi:10.1002/jcb.10360
  Chua AC et al. The regulation of cellular iron metabolism. Crit Rev Clin Lab Sci 44:413-59 (2007) doi:10.1080/10408360701428257
  West AR and Oates PS. Mechanisms of heme iron absorption: current questions and controversies. World J Gastroenterol 14:4101-10 (2008) doi:10.3748/wjg.14.4101
  Dunn LL et al. Iron uptake and metabolism in the new millennium. Trends Cell Biol 17:93-100 (2007) doi:10.1016/j.tcb.2006.12.003
  Donovan A et al. The ins and outs of iron homeostasis. Physiology (Bethesda) 21:115-23 (2006) doi:10.1152/physiol.00052.2005
  Lonnerdal B. Intestinal regulation of copper homeostasis: a developmental perspective. Am J Clin Nutr 88:846S-50S (2008) doi:10.1093/ajcn/88.3.846S
  Prohaska JR. Role of copper transporters in copper homeostasis. Am J Clin Nutr 88:826S-9S (2008) doi:10.1093/ajcn/88.3.826S
  Wang X and Zhou B. Dietary zinc absorption: A play of Zips and ZnTs in the gut. IUBMB Life 62:176-82 (2010) doi:10.1002/iub.291
  Lichten LA and Cousins RJ. Mammalian zinc transporters: nutritional and physiologic regulation. Annu Rev Nutr 29:153-76 (2009) doi:10.1146/annurev-nutr-033009-083312
  Quamme GA. Recent developments in intestinal magnesium absorption. Curr Opin Gastroenterol 24:230-5 (2008) doi:10.1097/MOG.0b013e3282f37b59
  Donowitz M et al. NHE3 regulatory complexes. J Exp Biol 212:1638-46 (2009) doi:10.1242/jeb.028605
  Kato A and Romero MF. Regulation of Electroneutral NaCl Absorption by the Small Intestine. Annu Rev Physiol 73:261-81 (2011) doi:10.1146/annurev-physiol-012110-142244
  Sabbagh Y et al. Intestinal npt2b plays a major role in phosphate absorption and homeostasis. J Am Soc Nephrol 20:2348-58 (2009) doi:10.1681/ASN.2009050559
  Marks J et al. Intestinal phosphate absorption and the effect of vitamin D: a comparison of rats with mice. Exp Physiol 91:531-7 (2006) doi:10.1113/expphysiol.2005.032516
